Text mining of the figure suggests these Homo sapiens genes: GGCT, OPLAH, GSS, G6PD, RRM1

Caption: Glutathione metabolism pathway in rice seeds after sprouting treatment. Heatmap shows the expression of DEGs under different sprouting durations. Gene expression is presented as Z-score. The abbreviated enzymes are defined as follows: GGCT, γ-glutamyl cyclotransferase; OPLAH, 5-oxoprolinase; PepA, probable aminopeptidase P; GGT, γ-glutamyltransferase; GSS, glutathione synthetase; GR, glutathione reductase; IDH, isocitrate dehydrogenase; G6PD, glucose-6-phosphate 1-dehydrogenase; GPX, glutathione peroxidase; ORDX6, oxidoreductase 6; DHAR, dehydroascorbate reductase; GST, glutathione S-transferase; RRM1, ribonucleoside-diphosphate reductase large subunit; APX, ascorbate peroxidase. The glutathione metabolism pathway is presented based on the KEGG reference map (map00480), following the style of Zhang et al. [23]. The heatmap displaying gene expression Z-scores is original data from this study
Paper: Sprouting Enhances Submergence Tolerance in Rice by Promoting Glutathione Biosynthesis and Turnover. Mei Wang, et al. Antioxidants (Basel). 2025 Dec;14(12). PMC12729939, F4
Pathway figure: Glutathione metabolism pathway in rice seeds after sprouting treatment
